Reaction: Guanosine bisphosphate (MNXM1099663) + H2O (WATER) = GMP (MNXM1101285) + phosphate (MNXM9)
Not balanced or not checked.

The same reaction in each source database:
- SABIO-RK: H2O + Guanosine bisphosphate = Phosphate + GMP

Names: 3',5'-nucleoside bisphosphate phosphatase
EC numbers: 3.1.3.97 (3',5'-nucleoside bisphosphate phosphatase)
Source identifiers: SABIO-RK 14295
MetaNetX MNXR172184
